Organism: Phaedon cochleariae (Mustard beetle)

Member: Endo-1,4-beta-xylanase, UniProt O97402, EC 3.2.1.8
  Endohydrolysis of (1->4)-beta-D-xylosidic linkages in xylans.
  Location: Secreted
  Evidence for the pathway: by similarity

Pathway: xylan degradation (glycan degradation) in Phaedon cochleariae (Mustard beetle).
